A KEGG ortholog group

Functional classification:
* KEGG Orthology (KO) > Brite Hierarchies > Protein families: genetic information processing > Transcription factors
* Transcription factors > Eukaryotic type > beta-Scaffold factors with minor groove contacts > HMG SOX

Name of this ortholog: transcription factor SOX15/30
KEGG ortholog K09271
Symbol: SOX15_30

Genes in model organisms:
* Homo sapiens (human): SOX30, SOX15
* Mus musculus (house mouse): Sox15, Sox30
* Rattus norvegicus (rat): Sox15, Sox30

References:
* Osaki E et al. Identification of a novel Sry-related gene and its germ cell-specific expression. Nucleic Acids Res 27:2503-10 (1999) doi:10.1093/nar/27.12.2503
* Beranger F et al. Muscle differentiation is antagonized by SOX15, a new member of the SOX protein family. J Biol Chem 275:16103-9 (2000) doi:10.1074/jbc.275.21.16103
* Bowles J et al. Phylogeny of the SOX family of developmental transcription factors based on sequence and structural indicators. Dev Biol 227:239-55 (2000) doi:10.1006/dbio.2000.9883
